A KEGG ortholog group

Reactions catalysed:
Lactoyl-CoA <=> Propenoyl-CoA + H2O (R02963)

Pathways:
Propanoate metabolism (map00640)
Styrene degradation (map00643)
Metabolic pathways (map01100)
Microbial metabolism in diverse environments (map01120)

Functional classification:
Enzymes > 4. Lyases > 4.2  Carbon-oxygen lyases > 4.2.1  Hydro-lyases > 4.2.1.54  lactoyl-CoA dehydratase

Name of this ortholog: lactoyl-CoA dehydratase subunit alpha
KEGG ortholog K20626
Symbol: lcdA
EC: 4.2.1.54

Cross-references:
COG: COG1775
GO: 0018819

References:
Kandasamy V et al. Engineering Escherichia coli with acrylate pathway genes for propionic acid synthesis and its impact on mixed-acid fermentation. Appl Microbiol Biotechnol 97:1191-200 (2013) PMID:22810300
